Curated chemical-gene interactions, Comparative Toxicogenomics Database
Organism: Bos taurus

The compound results in increased activity of protein:
- RAC1 (PMID 19332549)

The compound results in increased phosphorylation of protein:
- STK11 (PMID 19332549)

The compound results in decreased phosphorylation of protein:
- VASP (PMID 19332549)

Interactions in context:
- geranylgeranyl pyrophosphate inhibits the reaction [the compound results in increased activity of RAC1 protein] (PMID 19332549)

Compound: GGTI 298 (MeSH C102521)
